Organism: Rhodopseudomonas palustris (strain ATCC BAA-98 / CGA009)

Sub-pathway: L-isoleucine from 2-oxobutanoate
Step 2 of 4: Ketol-acid reductoisomerase (NADP(+)), gene ilvC (RPA2035), UniProt Q6N869, EC 1.1.1.86
  (2R)-2,3-dihydroxy-3-methylbutanoate + NADP(+) = (2S)-2-acetolactate + NADPH + H(+) [RHEA:22068]
  (2R,3R)-2,3-dihydroxy-3-methylpentanoate + NADP(+) = (S)-2-ethyl-2-hydroxy-3-oxobutanoate + NADPH + H(+) [RHEA:13493]
  Cofactors: Mg(2+)
  Function: Involved in the biosynthesis of branched-chain amino acids (BCAA). Catalyzes an alkyl-migration followed by a ketol-acid reduction of (S)-2-acetolactate (S2AL) to yield (R)-2,3-dihydroxy-isovalerate. In the isomerase reaction, S2AL is rearranged via a Mg-dependent methyl migration to produce 3-hydroxy-3-methyl-2-ketobutyrate (HMKB). In the reductase reaction, this 2-ketoacid undergoes a metal-dependent reduction by NADPH to yield (R)-2,3-dihydroxy-isovalerate.
  Evidence for the pathway: by sequence model
Step 3 of 4: Dihydroxy-acid dehydratase, gene ilvD (RPA1463), UniProt Q6N9S5, EC 4.2.1.9
  (2R)-2,3-dihydroxy-3-methylbutanoate => 3-methyl-2-oxobutanoate + H2O [RHEA:24809]
  (2R,3R)-2,3-dihydroxy-3-methylpentanoate => (S)-3-methyl-2-oxopentanoate + H2O [RHEA:27694]
  Cofactors: [2Fe-2S] cluster, Mg(2+)
  Evidence for the pathway: by sequence model

Pathway: L-isoleucine biosynthesis (amino-acid biosynthesis) in Rhodopseudomonas palustris (strain ATCC BAA-98 / CGA009).
